Relations of Homo sapiens TAF7 in PhosphoSitePlus, through Pathway Commons

TAF7 has its phosphorylation controlled by TAF1 [PMID 18452278, 18669648, 18691976, 19651622, 19690332, 20068231 and 20 more].